Automatic matches of the figure's words to Homo sapiens gene names (unchecked): MDM2, ANKRD1, BAX

Caption: The underlying mechanisms of the cardioprotective activity of storax against ISO-induced AMI in rats. ISO-induced myocardial infarction can activate the AT1R–Ankrd1–P53 signaling pathway, thereby inducing cardiomyocyte apoptosis. Storax intervention effectively inhibited the AT1R–Ankrd1–P53 signaling pathway to suppress cardiomyocyte apoptosis and improve post-infarction myocardial fibrosis.
Paper: Storax Attenuates Cardiac Fibrosis following Acute Myocardial Infarction in Rats via Suppression of AT1R–Ankrd1–P53 Signaling Pathway. Zhuo Xu, et al. Int J Mol Sci. 2022 Nov;23(21):13161. PMC9657855, F9
Pathway figure: Storax Attenuates Cardiac Fibrosis following Acute Myocardial Infarction in Rats via Suppression of AT1R–Ankrd1–P53 Signaling Pathway
